Peptidoglycan biosynthesis in Bifidobacterium longum subsp. infantis (strain ATCC 15697 / DSM 20088 / JCM 1222 / NCTC 11817 / S12)

Class: Cell wall biogenesis

Member: D-alanine--D-alanine ligase, gene ddl (Blon_0320), UniProt B7GU04, EC 6.3.2.4
  2 D-alanine + ATP = D-alanyl-D-alanine + ADP + phosphate + H(+) [RHEA:11224]
  Cofactors: Mg(2+), Mn(2+)
  Location: Cytoplasm
  Function: Cell wall formation.
  Evidence for the pathway: by sequence model
Member: UDP-N-acetylmuramate--L-alanine ligase, gene murC (Blon_0857), UniProt B7GQ79, EC 6.3.2.8
  UDP-N-acetyl-alpha-D-muramate + L-alanine + ATP = UDP-N-acetyl-alpha-D-muramoyl-L-alanine + ADP + phosphate + H(+) [RHEA:23372]
  Location: Cytoplasm
  Evidence for the pathway: by sequence model
Member: UDP-N-acetylmuramoylalanine--D-glutamate ligase, gene murD (Blon_0854), UniProt B7GQ76, EC 6.3.2.9
  UDP-N-acetyl-alpha-D-muramoyl-L-alanine + D-glutamate + ATP = UDP-N-acetyl-alpha-D-muramoyl-L-alanyl-D-glutamate + ADP + phosphate + H(+) [RHEA:16429]
  Location: Cytoplasm
  Evidence for the pathway: by sequence model
Member: UDP-N-acetylglucosamine--N-acetylmuramyl-(pentapeptide) pyrophosphoryl-undecaprenol N-acetylglucosamine transferase, gene murG (Blon_0856), UniProt B7GQ78, EC 2.4.1.227
  di-trans,octa-cis-undecaprenyl diphospho-N-acetyl-alpha-D-muramoyl-L-alanyl-D-glutamyl-meso-2,6-diaminopimeloyl-D-alanyl-D-alanine + UDP-N-acetyl-alpha-D-glucosamine = di-trans,octa-cis-undecaprenyl diphospho-[N-acetyl-alpha-D-glucosaminyl-(1->4)]-N-acetyl-alpha-D-muramoyl-L-alanyl-D-glutamyl-meso-2,6-diaminopimeloyl-D-alanyl-D-alanine + UDP + H(+) [RHEA:31227]
  Location: Cell membrane; Peripheral membrane protein; Cytoplasmic side
  Function: Cell wall formation. Catalyzes the transfer of a GlcNAc subunit on undecaprenyl-pyrophosphoryl-MurNAc-pentapeptide (lipid intermediate I) to form undecaprenyl-pyrophosphoryl-MurNAc-(pentapeptide)GlcNAc (lipid intermediate II).
  Evidence for the pathway: by sequence model
Member: Glutamate racemase, gene murI (Blon_0768), UniProt B7GPZ1, EC 5.1.1.3
  L-glutamate = D-glutamate [RHEA:12813]
  Function: Provides the (R)-glutamate required for cell wall biosynthesis.
  Evidence for the pathway: by sequence model
